# SCHEIBLE_TXR1M-MUTANT/WT-REPRESSED_UP

Organism: Arabidopsis thaliana
Source: PlantGSEA

Induced expression profiles of genes that are significantly induced (arithmetic mean value >1) or repressed (arithmetic mean value <1) in txr1 mutants compared to wild type plants (TableS1 PubmedID:12897252)

Thaxtomin A is a phytotoxin produced by Streptomyces scabies and other Streptomyces species, the causative agents of common scab disease in potato and other taproot crops. at nanomolar concentrations, thaxtomin causes dramatic cell swelling, reduced seedling growth, and inhibition of cellulose synthesis in Arabidopsis. We identified a mutant of Arabidopsis, designated txr1, that exhibits increased resistance to thaxtomin as a result of a decrease in the rate of toxin uptake. The TXR1 gene was identified by map-based cloning and found to encode a novel, small protein with no apparent motifs or organelle-targeting signals. The protein, which has homologs in all fully sequenced eukaryotic genomes, is expressed in all tissues and during all developmental stages analyzed. Microarray transcript profiling of some 14,300 genes revealed two stomatin-like genes that were expressed differentially in the txr1 mutant and the wild type. We propose that TXR1 is a regulator of a transport mechanism.

Genes (27):
ASP2, AT1G52600, AT1G80130, AT2G03130, AT2G21640, AT3G27770, AT3G29185, AT3G45730, AT4G27585, AT5G36230, AT5G42060, AT5G43450, AT5G49560, AT5G54100, AT5G56350, CM3, FRO8, LOS2, MGE1, MO1, MYA1, NAC044, SOT12, SPDS2, TAA1,
UGT73C6, UGT74E2

Authors: Liming Lai and Xijin Ge
Collection: Literature
